Text mining of the figure suggests these Homo sapiens genes: DHFR, GLDC, BHMT, MTHFR, CBS
Text mining of the figure suggests these Mus musculus genes: Dhfr, Gldc, Bhmt, Mthfr, Cbs

Caption: The folate cycle and the methionine comprise of two metabolic pathways that exist independently and thus in modules.The folate cycle: Folate is imported in cells and reduced to tetrahydrofolate (THF). THF is converted to 5,10-methylene-THF (me-THF) by serine hydroxymethyl transferase (SHMT). Vitamin B6 appears to have an influence on this reaction but the interaction is likely indirect. This product is then either reduced to 5-methyltetrahydrofolate (mTHF) by methylenetetrahydrofolate reductase (MTHFR) or converted to 10-Formyltetrahydrofolate (F-THF) through a sequence of steps. mTHF is demethylated to complete the folate cycle. With the demethylation of mTHF, the carbon is donated into the methionine cycle through the methylation of homocysteine by methionine synthase and its cofactor Vitamin B12.The methionine cycle: The methionine cycle begins with homocysteine that accepts the carbon from the folate pool through mTHF to generate methionine. Methionine, through methionine adenyltransferase (MAT) is used to generate S-adenosylmethionine (SAM), which is demethylated to form S-adenosylhomocysteine (SAH). After deadenylation by S-adenosyl homocysteine hydrolase (SAHH), SAH is converted back to homocysteine resulting in a full turn of the methionine cycle.Another modular unit of one carbon metabolism is the transsulfuration pathway. This pathway is connected to the methionine cycle through the intermediate homocysteine. Serine can condense enzymatically with homocysteine to generate cystathione by cystathionine synthase (CBS). Cystathionine is then cleaved by cystathione lyase (CGL) to generate alpha-ketobutyrate (αKB) and cysteine, which can be shunted into glutathione production and taurine metabolism. The metabolism of cysteine can also lead to its desulfhydration and production of hydrogen sulfide through CBS and CGL.Abbreviations: SAM – S-adenosylmethionine, SAH – S-adenosylhomomocysteine, hCYS – homocysteine, THF – Tetrahydrofolate, mTHF – 5-methyltetrahydrofolate, Me-THF – 5,10 Methylenetetrahydrofolate, F-THF – 10 Formyltetrahydrofolate, DMG – Dimethylglycine, GLDC – Glycine Decarboxylase, TS – Thymidylate Synthase, MT – Methionine Synthase, B12 – Vitamin B12, MAT – Methionine adenyltransferase, SAHH – S-adenosyl homocysteine hydrolase, GNMT – Glycine N-methyltransferase, BHMT – Betaine hydroxymethyltransferase, SHMT – Serine hydroxymethyltransferase MTHFR – Methyltetrahydrofolate Reductase, DHFR –Dihydrofolate reductase, CDO – Cysteine Dioxygenase. Bi-directional arrows denote reversible steps. Dotted arrows denote multiple biochemical steps.
Paper: Serine, glycine and the one-carbon cycle: cancer metabolism in full circle. Jason W Locasale. Nat Rev Cancer. ;13(8):572-583. PMC3806315, F2
Pathway figure: Serine, glycine and the one-carbon cycle: cancer metabolism in full circle
